Reaction: NADH + H+ + Diphosphate <-> ATP + Reduced nicotinamide nucleotide (SABIO-RK)

Homo sapiens: nicotinamide-nucleotide adenylyltransferase (EC 2.7.7.1), NMNAT3 (Q96T66). Source: Subcellular compartmentation and differential catalytic properties of the three human nicotinamide mononucleotide adenylyltransferase isoforms (PMID 16118205).
  Diphosphate + NADH => Reduced nicotinamide nucleotide + ATP; tissue heart; Vmax 4.833e-05 mol s^-1 g^-1
Homo sapiens: nicotinamide-nucleotide adenylyltransferase (EC 2.7.7.1), NMNAT2 (Q9BZQ4). Source: Subcellular compartmentation and differential catalytic properties of the three human nicotinamide mononucleotide adenylyltransferase isoforms (PMID 16118205).
  NADH + Diphosphate => ATP + Reduced nicotinamide nucleotide; tissue brain; Vmax 2.833e-05 mol s^-1 g^-1
Homo sapiens: nicotinate-nucleotide adenylyltransferase (EC 2.7.7.18), NMNAT3 (Q96T66). Source: Initial-rate kinetics of human NMN-adenylyltransferases: substrate and metal ion specificity, inhibition by products and multisubstrate analogues, and isozyme contributions to NAD+ biosynthesis (PMID 17402747).
  ATP + Reduced nicotinamide nucleotide => Diphosphate + NADH + H+; tissue MCF-7 cell; rate law Michaelis-Menten; recombinant; pH 7.5, 30 °C; concentration(Reduced nicotinamide nucleotide) 4e-05 to 0.001 M, kcat/Km(Reduced nicotinamide nucleotide) 5.5e+04 M^-1 s^-1, concentration(ATP) 0.001 M, Km(Reduced nicotinamide nucleotide) 0.00013 ± 1.2e-05 M, concentration(unknown compound) 2e-06 to 0.02 mg/ml, kcat 7.2 ± 0.6 s^-1
Homo sapiens: nicotinate-nucleotide adenylyltransferase (EC 2.7.7.18), NMNAT2 (Q9BZQ4). Source: Initial-rate kinetics of human NMN-adenylyltransferases: substrate and metal ion specificity, inhibition by products and multisubstrate analogues, and isozyme contributions to NAD+ biosynthesis (PMID 17402747).
  ATP + Reduced nicotinamide nucleotide => NADH + H+ + Diphosphate; tissue brain; rate law Michaelis-Menten; recombinant; pH 7.5, 30 °C; Km(Reduced nicotinamide nucleotide) 0.000304 ± 3.6e-05 M, kcat 3.3 ± 0.3 s^-1, concentration(unknown compound) 2e-06 to 0.02 mg/ml, kcat/Km(Reduced nicotinamide nucleotide) 1.1e+04 M^-1 s^-1, concentration(Reduced nicotinamide nucleotide) 4e-05 to 0.001 M, concentration(ATP) 0.001 M
Homo sapiens: nicotinate-nucleotide adenylyltransferase (EC 2.7.7.18), NMNAT1 (Q9HAN9). Source: Initial-rate kinetics of human NMN-adenylyltransferases: substrate and metal ion specificity, inhibition by products and multisubstrate analogues, and isozyme contributions to NAD+ biosynthesis (PMID 17402747).
  ATP + Reduced nicotinamide nucleotide => Diphosphate + NADH + H+; tissue MCF-7 cell; rate law Michaelis-Menten; recombinant; pH 7.5, 30 °C; concentration(Reduced nicotinamide nucleotide) 4e-05 to 0.001 M, concentration(ATP) 0.001 M, kcat/Km(Reduced nicotinamide nucleotide) 6.3e+04 M^-1 s^-1, concentration(unknown compound) 2e-06 to 0.02 mg/ml, kcat 18.6 ± 0.7 s^-1, Km(Reduced nicotinamide nucleotide) 0.000294 ± 2.7e-05 M